Drug: Delafloxacin (USAN)
KEGG drug D09330

[Properties]
* Formula: C18H12ClF3N4O4
* Exact mass: 440.0499
* Mol weight: 440.76

[Efficacy]
* Antibacterial, Nucleic acid biosynthesis inhibitor

[Targets]
* DNA gyrase
* topoisomerase IV

[Interactions]
* Drug interaction

[Class]
* Antibacterial
* DG01550  Quinolone
* DG01549  Fluoroquinolone

[Classification]
* Anatomical Therapeutic Chemical (ATC) classification > J ANTIINFECTIVES FOR SYSTEMIC USE > J01 ANTIBACTERIALS FOR SYSTEMIC USE > J01M QUINOLONE ANTIBACTERIALS > J01MA Fluoroquinolones > J01MA23 Delafloxacin
* Drug groups > Antibacterial > DG01550  Quinolone > DG01549  Fluoroquinolone > DG01215  Delafloxacin
* Antimicrobials > Antibacterials > Nucleic acid synthesis inhibitor > Fluoroquinolone

[Comment]
* Fluoroquinolones
* ATC code: J01MA23
* Chemical structure group: DG01215
* Product (DG01215): D09331<US>

[Cross-references]
* CAS: 189279-58-1
* PubChem: 96026010
* PDB-CCD: TE9[PDBj]
* LigandBox: D09330
